HutC regulon
Sphingomonas wittichii RW1, RegPrecise 3

Biological process: Histidine utilization
Effector: cis-Urocanic acid
Regulator family: GntR/Others
Regulator locus tag: Swit_4635
Regulog: HutC - Sphingomonadales
Regulator type: Transcription factor
Regulation mode: repressor
Size: 7 genes in 2 operons
Method: comparative genomics reconstruction; positions are relative to the first gene's start codon

Regulated operons:
Operon hutF-hutC
  Site: ATAATGTATAGACATTAT at -32 (score 5.9)
  hutF (Swit_4634): Formiminoglutamic iminohydrolase (EC 3.5.3.13)
  hutC (Swit_4635): Histidine utilization repressor, GntR family
Operon hutI-hutH-hutG-hutU-hutD
  Site: ATAATGTCTATACATTAT at -61 (score 5.9)
  hutI (Swit_4633): Imidazolonepropionase (EC 3.5.2.7)
  hutH (Swit_4632): Histidine ammonia-lyase (EC 4.3.1.3)
  hutG (Swit_4631): N-formylglutamate deformylase (EC 3.5.1.68)
  hutU (Swit_4630): Urocanate hydratase (EC 4.2.1.49)
  hutD (Swit_4629): Conserved hypothetical protein related to histidine degradation
